Type: synthetic organic, approved drug

Targets:
Androgen receptor [AR] (antagonist; pIC50 6.9; human; PMID 20218717)
Androgen receptor [AR] (antagonist; pIC50 6.7; human; PMID 26137992)
Androgen receptor [Ar] (antagonist; pKi 7.0; rat; PMID 26137992)

Ligand: apalutamide